SnoN stimulates axon growth in postmitotic neurons in the mammalian brain
SnoN: Bridging Neurobiology and Cancer Biology. Isabelle Pot, et al. Curr Mol Med. ;10(7):667-673. PMC3064562, F2

SnoN stimulates axon growth in postmitotic neurons in the mammalian brain. SnoN associates with the histone acetyltransferase p300 to induce the transcription of actin-binding and signaling scaffolding gene Ccd1. The protein Ccd1, which localizes to axon terminals, plays a critical role in the growth of axons. The ability of the SnoN-p300-Ccd1 pathway to stimulate axon growth is restricted by the TGFβ-Smad pathway which recruits the E3 ubiquitin ligase Cdh1-APC to SnoN leading to its ubiquitination and consequent degradation.

Candidate Homo sapiens genes, from OCR of the figure and alias matching: EP300, CDH1, SKIL, COG4, APC
